Organism: Homo sapiens
Category: Metabolite Pathway / Drug Action

## Summary
Phenindamine is a first-generation tricyclic H1-antihistamine. H1-antihistamines interfere with the agonist action of histamine at the H1 receptor and are administered to attenuate inflammatory process in order to treat conditions such as allergic rhinitis, allergic conjunctivitis, and urticaria. Reducing the activity of the NF-κB immune response transcription factor through the phospholipase C and the phosphatidylinositol (PIP2) signalling pathways also decreases antigen presentation and the expression of pro-inflammatory cytokines, cell adhesion molecules, and chemotactic factors. Furthermore, lowering calcium ion concentration leads to increased mast cell stability which reduces further histamine release. First-generation antihistamines readily cross the blood-brain barrier and cause sedation and other adverse central nervous system (CNS) effects (e.g. nervousness and insomnia). Second-generation antihistamines are more selective for H1-receptors of the peripheral nervous system (PNS) and do not cross the blood-brain barrier. Consequently, these newer drugs elicit fewer adverse drug reactions.

## Reactions
1. Transport: Calcium [Endoplasmic Reticulum] => Calcium [Cytoplasm]; transporter: Inositol 1,4,5-trisphosphate receptor type 1 (ITPR1)
2. Histamine H1 receptor (Homo sapiens)_Gαq (Homo sapiens)_Guanosine diphosphate_Gβγ (Homo sapiens) (HRH1, GNAQ, GNB1, GNG2) => Histamine_Histamine H1 receptor (Homo sapiens) (HRH1) + Guanosine triphosphate_Gαq (Homo sapiens) (GNAQ) + Gβγ (GNB1, GNG2); in Cell Membrane
3. Water + phosphatidylinositol 4,5-bisphosphate => 1,2-diacyl-sn-glycerol + Inositol 1,4,5-trisphosphate; enzyme: 1-phosphatidylinositol 4,5-bisphosphate phosphodiesterase beta-1 (PLCB1); in Cell Membrane

## Regulation
[Guanosine triphosphate:Gαq] activates (+) Phospholipase C, beta 1
Histamine activates (+) [Histamine H1 receptor:Gαq:Guanosine diphosphate:Gβγ]
1,2-Diacyl-sn-glycerol activates (+) protein kinase C beta
Inositol 1,4,5-trisphosphate activates (+) Inositol 1,4,5-trisphosphate receptor type 1 (ITPR1)
protein kinase C beta activates (+) Nuclear factor NF-kappa-B p105 subunit (NFKB1)
Calcium activates (+) protein kinase C beta
Phenindamine inhibits (-) [Histamine:Histamine H1 receptor]

## Linked pathways
Mast Cells Release Histamine via Histamine

## Proteins
Gβ (GNB1, P62873); Protein kinase C beta type (PRKCB, P05771); Inositol 1,4,5-trisphosphate receptor type 1 (ITPR1, Q14643); Guanine nucleotide-binding protein G(q) subunit alpha (GNAQ, P50148); 1-phosphatidylinositol 4,5-bisphosphate phosphodiesterase beta-1 (PLCB1, Q9NQ66); Gγ (GNG2, P59768); Nuclear factor NF-kappa-B p105 subunit (NFKB1, P19838); Histamine H1 receptor (HRH1, P35367)

## Metabolites
1,2-diacyl-sn-glycerol; Calcium; Guanosine diphosphate; Guanosine triphosphate; Histamine; Inositol 1,4,5-trisphosphate; Phenindamine; Water; phosphatidylinositol 4,5-bisphosphate

## References
PMID 22035879, PMID 7913608, PMID 2174351, PMID 11118617, PMID 10760467, PMID 9628581, PMID 27108799, PMID 3095147, PMID 16710414, PMID 10833460, PMID 17974005

Pathway: Phenindamine H1-Antihistamine Action (SMP0061190, PW062141)